YMR045C (SGD:S000004648)
Organism: Saccharomyces cerevisiae S288C
Type: Gene Ontology causal activity model

Annotated activities:
- YMR045C has DNA-directed DNA polymerase activity [PMID 9582191]
- YMR045C has RNA binding [PMID 9582191]
- YMR045C has RNA nuclease activity [PMID 9582191]
- YMR045C has RNA-directed DNA polymerase activity [PMID 9582191]
- YMR045C acts in retrotransposition [PMID 9582191]
- YMR045C has peptidase activity [PMID 9582191]
- YMR045C has zinc ion binding [PMID 30358795]
Other statements:
- YMR045C (located in nucleus) [PMID 9448009]
- YMR045C (located in retrotransposon nucleocapsid) [PMID 9582191]